Reaction: O2 + Benzene-1,2,4-triol <-> 2-Maleylacetate (SABIO-RK)

Nocardioides simplex: hydroxyquinol 1,2-dioxygenase (EC 1.13.11.37).
  - O2 + Benzene-1,2,4-triol => 2-Maleylacetate; rate law Michaelis-Menten; pH 6.5; kcat/Km(Benzene-1,2,4-triol) 4.75e+07 M^-1 s^-1, Km(Benzene-1,2,4-triol) 1.2e-06 M, Vmax 0.0009167 mol s^-1 g^-1, kcat 57 s^-1, concentration(Benzene-1,2,4-triol) 0 to 0.0001 M
  - O2 + Benzene-1,2,4-triol => 2-Maleylacetate; rate law Inhibition; pH 6.5; Ki(Hydroquinone) 0.15 M
  - O2 + Benzene-1,2,4-triol => 2-Maleylacetate; rate law Inhibition; pH 6.5; Ki(2,6-Dichlorohydroquinone) 0.02 M
  - O2 + Benzene-1,2,4-triol => 2-Maleylacetate; rate law Inhibition; pH 6.5; Ki(Catechol) 0.01 M
  - Benzene-1,2,4-triol + O2 => 2-Maleylacetate; rate law Inhibition; pH 6.5; Ki(3-Chlorocatechol) 0.007 M
  - Benzene-1,2,4-triol + O2 => 2-Maleylacetate; rate law Inhibition; pH 6.5; Ki(4-Chlorocatechol) 0.01 M
  - Benzene-1,2,4-triol + O2 => 2-Maleylacetate; rate law Inhibition; pH 6.5; Ki(3,5-Dichlorocatechol) 0.002 M
  - O2 + Benzene-1,2,4-triol => 2-Maleylacetate; rate law Inhibition; pH 6.5; Ki(4,5-Dichlorocatechol) 0.0078 M
  - Benzene-1,2,4-triol + O2 => 2-Maleylacetate; rate law Inhibition; pH 6.5; Ki(4,5-Dibromocatechol) 0.0048 M
  - Benzene-1,2,4-triol + O2 => 2-Maleylacetate; rate law Inhibition; pH 6.5; Ki(4-Fluorocatechol) 0.1 M
Nocardioides simplex: hydroxyquinol 1,2-dioxygenase (EC 1.13.11.37), chqB (Q5PXQ6). Source: Characterization of an intradiol dioxygenase involved in the biodegradation of the chlorophenoxy herbicides 2,4-D and 2,4,5-T (PMID 9141483).
  - O2 + Benzene-1,2,4-triol => 2-Maleylacetate; inhibited by Chlorohydroquinone; cofactor Fe3+; rate law Inhibition; pH 6.5; Ki(Chlorohydroquinone) 0.00235 M
  - Benzene-1,2,4-triol + O2 => 2-Maleylacetate; inhibited by 4-Nitrocatechol; cofactor Fe3+; rate law Inhibition; pH 6.5; Ki(4-Nitrocatechol) 0.01 M
  - O2 + Benzene-1,2,4-triol => 2-Maleylacetate; inhibited by 3,4-Dihydroxybenzaldehyde; cofactor Fe3+; rate law Inhibition; pH 6.5; Ki(3,4-Dihydroxybenzaldehyde) 0.0099 M